An enzyme class
Reactions measured:
- S-Adenosyl-L-methionine + DNA <-> S-Adenosyl-L-homocysteine + 5-Methylcytosine (in DNA)
- S-Adenosyl-L-methionine + Cytosine (in DNA) <-> S-Adenosyl-L-homocysteine + 5-Methylcytosine (in DNA)

EC 2.1.1.37, DNA (cytosine-5-)-methyltransferase (SABIO-RK enzyme)
Other names: S-adenosyl-L-methionine:DNA (cytosine-5-)-methyltransferase; EcoRI methylase; DNA 5-cytosine methylase; DNA cytosine c5 methylase; DNA cytosine methylase; DNA methylase; DNA methyltransferase; DNA transmethylase; DNA-cytosine 5-methylase; DNA-cytosine methyltransferase; HpaII methylase; HpaII' methylase; M.BsuRIa; M.BsuRIb; Type II DNA methylase; cytosine 5-methyltransferase; cytosine DNA methylase; cytosine DNA methyltransferase; cytosine-specific DNA methyltransferase; deoxyribonucleate methylase; deoxyribonucleate methyltransferase; deoxyribonucleic (cytosine-5-)-methyltransferase; deoxyribonucleic acid (cytosine-5-)-methyltransferase; deoxyribonucleic acid methylase; deoxyribonucleic acid methyltransferase; deoxyribonucleic acid modification methylase; deoxyribonucleic methylase; methylphosphotriester-DNA methyltransferase; modification methylase; restriction-modification system; site-specific DNA-methyltransferase (cytosine-specific)
Class: Transferases > Transferring one-carbon groups > Methyltransferases